MNXR103288: PSSA1 hs 18 2 20 4

Reaction: Pchol hs 18 2 20 4 + L-serine = Ps hs 18 2 20 4 + choline
Not balanced or not checked.

The same reaction in each source database:
- BiGG PSSA1_hs_18_2_20_4 (PSSA1 hs 18 2 20 4): L-Serine + Pchol hs 18 2 20 4[c] = Choline C5H14NO + Ps hs 18 2 20 4[c]
